Zeta-carotene desaturase, chloroplastic/chromoplastic (ZDS1, UniProt Q38893)

Organism: Arabidopsis thaliana
EC: 1.3.5.6

Function
Plays a crucial role in plant growth and development. Is essential for the biosynthesis of carotenoids. Carotenoids are involved in different physiological processes, including coloration, photoprotection, biosynthesis of abscisic acid (ABA) and chloroplast biogenesis (PubMed:17468780, PubMed:24907342). Catalyzes the conversion of zeta-carotene to lycopene via the intermediary of neurosporene. It carries out two consecutive desaturations (introduction of double bonds) at positions C-7 and C-7'. Shows stereoselectivity toward trans C15-C15'zeta-carotene double bond. The zeta-carotene produced by the phytoene desaturase PDS has a C15-C15' double bond in the cis configuration and it requires isomerization before being recognized as substrate by ZDS. The main product is 7,9,7',9'-tetra-cis-lycopene (pro-lycopene) (PubMed:9914519).

Reactions catalysed
(9-cis,9'-cis)-7,7',8,8'-Tetrahydro-psi,psi-carotene + 2 Quinone => (9Z,7'Z,9'Z)-7,8-Dihydrolycopene + 2 Hydroquinone
(9Z,7'Z,9'Z)-7,8-Dihydrolycopene + 2 Quinone => Prolycopene + 2 Hydroquinone
Phytofluene + 2 Quinone => (9-cis,9'-cis)-7,7',8,8'-Tetrahydro-psi,psi-carotene + 2 Hydroquinone
(9-cis,9'-cis)-7,7',8,8'-Tetrahydro-psi,psi-carotene + 2 Quinone => Neurosporene + 2 Hydroquinone
Neurosporene + 2 Quinone => Lycopene + 2 Hydroquinone